Functional roles, each with the reactions it catalyses.

Choline-sulfatase (EC 3.1.6.6)
  H2O + Choline sulfate <=> Sulfate + H+ + Choline (rxn00756)

Name of this SEED subsystem: Sulfatases and sulfatase modifying factor 1
Class: Clustering-based subsystems > Sulfatases and sulfatase modifying factor 1 (and a hypothetical)